proline metabolism (BRENDA pathway; reactions matched in BKMS-react)

1. L-proline = D-proline
   enzyme: proline racemase (EC 5.1.1.4); 4-hydroxyproline epimerase (EC 5.1.1.8)
   note: natural substrates
   ids: KEGG R01255; MetaCyc PROLINE-RACEMASE-RXN; SABIO-RK 1473; BRENDA BR172
2. L-proline + NADP+ = 1-pyrroline-2-carboxylate + NADPH + H+
   enzyme: 1-piperideine-2-carboxylate/1-pyrroline-2-carboxylate reductase [NAD(P)H] (EC 1.5.1.1) [Homo sapiens CRYM; Mus musculus Crym; Arabidopsis thaliana SARD4]; 1-piperideine-2-carboxylate/1-pyrroline-2-carboxylate reductase (NADPH) (EC 1.5.1.21); thiomorpholine-carboxylate dehydrogenase (EC 1.5.1.25) [Homo sapiens CRYM; Mus musculus Crym]; 1-pyrroline-2-carboxylate reductase [NAD(P)H] (EC 1.5.1.49)
   note: NAD+ (see R01246); natural substrates
   ids: KEGG R01249; MetaCyc PYRROLINE-2-CARBOXYLATE-REDUCTASE-RXN,RXN-16268; SABIO-RK 1469; BRENDA BR36888
3. L-proline + NADP+ = 1-pyrroline-5-carboxylate + NADPH + H+
   enzyme: pyrroline-5-carboxylate reductase (EC 1.5.1.2) [Homo sapiens PYCR1, PYCR2, PYCR3; Mus musculus Pycr1, Pycr2, Pycr3; Saccharomyces cerevisiae S288C PRO3; Escherichia coli K-12 proC; Arabidopsis thaliana PROC1; Bacillus subtilis subsp. subtilis str. 168 proH, proI, proG]
   note: NADH (see R01248); natural substrates
   ids: KEGG R01251; MetaCyc PYRROLINECARBREDUCT-RXN; SABIO-RK 1470; BRENDA BR36895
4. L-Proline + FAD <=> (S)-1-Pyrroline-5-carboxylate + FADH2
   enzyme:  (EC 1.5); proline dehydrogenase (EC 1.5.5.2) [Homo sapiens PRODH2, PRODH; Mus musculus Prodh2, Prodh; Saccharomyces cerevisiae S288C PUT1; Escherichia coli K-12 putA; Arabidopsis thaliana POX1, POX2; Bacillus subtilis subsp. subtilis str. 168 fadM, putB];  (EC 1.5.8); proline dehydrogenase (acceptor) (EC 1.5.99.B2)
   note: natural substrates
   ids: MetaCyc RXN-21556; BRENDA BS389060
5. ATP + L-proline + tRNAPro = AMP + diphosphate + L-prolyl-tRNAPro
   enzyme: proline-tRNA ligase (EC 6.1.1.15) [Homo sapiens EPRS1, PARS2; Mus musculus Eprs1, Pars2; Saccharomyces cerevisiae S288C AIM10, YHR020W; Escherichia coli K-12 proS; Arabidopsis thaliana At3g62120, OVA6; Bacillus subtilis subsp. subtilis str. 168 proS]; glutamate-tRNA ligase (EC 6.1.1.17) [Homo sapiens EARS2, EPRS1; Mus musculus Ears2, Eprs1; Saccharomyces cerevisiae S288C GUS1, MSE1; Escherichia coli K-12 gltX; Arabidopsis thaliana At5g26710, OVA3; Bacillus subtilis subsp. subtilis str. 168 gltX]
   note: natural substrates
   ids: KEGG R03661; SABIO-RK 404; BRENDA BR45
6. L-proline + acceptor = (S)-1-pyrroline-5-carboxylate + reduced acceptor
   enzyme: proline dehydrogenase (EC 1.5.5.2) [Homo sapiens PRODH2, PRODH; Mus musculus Prodh2, Prodh; Saccharomyces cerevisiae S288C PUT1; Escherichia coli K-12 putA; Arabidopsis thaliana POX1, POX2; Bacillus subtilis subsp. subtilis str. 168 fadM, putB]; proline dehydrogenase (acceptor) (EC 1.5.99.B2)
   note: natural substrates, generic
   ids: BRENDA BR51015
7. L-glutamyl 5-phosphate + NADPH + H+ = L-glutamate 5-semialdehyde + phosphate + NADP+
   enzyme: glutamate-5-semialdehyde dehydrogenase (EC 1.2.1.41) [Homo sapiens ALDH18A1; Mus musculus Aldh18a1; Saccharomyces cerevisiae S288C PRO2; Escherichia coli K-12 proA; Arabidopsis thaliana P5CSA, P5CSB; Bacillus subtilis subsp. subtilis str. 168 proA]
   note: natural substrates
   ids: KEGG R03313; MetaCyc GLUTSEMIALDEHYDROG-RXN; SABIO-RK 3127; BRENDA BR36782
8. D-proline + acceptor = 1-pyrroline-2-carboxylate + reduced acceptor
   enzyme: D-proline dehydrogenase (EC 1.5.99.13)
   note: natural substrates, generic
   ids: MetaCyc RXN-11185; BRENDA BR49168
9. 5-Amino-2-oxopentanoic acid <=> 1-Pyrroline-2-carboxylate + H2O
   enzyme:  (EC SPONTANEOUS); spontaneous reaction (EC 0.0.0.0)
   note: non-enzymatic; natural substrates
   ids: KEGG R03249; MetaCyc RXN-6861; BRENDA BR52882
10. 2,5-diaminopentanoate + 2-oxoglutarate = 5-amino-2-oxopentanoate + L-glutamate
   enzyme: 2,5-diaminovalerate transaminase (EC 2.6.1.8)
   note: natural substrates
   ids: KEGG R03248; MetaCyc 25-DIAMINOVALERATE-AMINOTRANSFERASE-RXN; BRENDA BR47495,BS354658
11. L-ornithine + 2-oxoglutarate = L-glutamate + (S)-2-amino-5-oxopentanoate
   enzyme: acetylornithine transaminase (EC 2.6.1.11) [Saccharomyces cerevisiae S288C ARG8; Escherichia coli K-12 argD; Arabidopsis thaliana WIN1; Bacillus subtilis subsp. subtilis str. 168 argD]; ornithine aminotransferase (EC 2.6.1.13) [Homo sapiens OAT; Mus musculus Oat; Saccharomyces cerevisiae S288C CAR2; Arabidopsis thaliana DELTA-OAT; Bacillus subtilis subsp. subtilis str. 168 rocD]; 4-aminobutyrate-2-oxoglutarate transaminase (EC 2.6.1.19) [Homo sapiens ABAT; Mus musculus Abat; Saccharomyces cerevisiae S288C UGA1; Escherichia coli K-12 gabT, puuE; Bacillus subtilis subsp. subtilis str. 168 gabT]; succinylornithine transaminase (EC 2.6.1.81) [Escherichia coli K-12 astC]
   note: natural substrates
   ids: KEGG R00667; MetaCyc ORNITHINE-GLU-AMINOTRANSFERASE-RXN; SABIO-RK 1047; BRENDA BS380017
12. D-proline + NADH = 5-aminopentanoic acid + NAD+
   enzyme: D-proline reductase (EC 1.21.4.1)
   note: natural substrates
   ids: BRENDA BS370299
13. (S)-1-Pyrroline-5-carboxylate + NAD+ + 2 H2O <=> L-Glutamate + NADH + H+
   enzyme: aldehyde dehydrogenase (NAD+) (EC 1.2.1.3) [Homo sapiens ALDH1A1, ALDH1B1, ALDH3A2, ALDH3B2, ALDH7A1, ALDH9A1, ALDH2; Mus musculus Aldh1a1, Aldh1a7, Aldh1b1, Aldh3a2, Aldh3b2, Aldh3b3, Aldh7a1, Aldh9a1, Aldh2; Saccharomyces cerevisiae S288C ALD2, ALD3, HFD1; Arabidopsis thaliana ALDH22A1, ALDH2B4, ALDH2B7, ALDH2C4, ALDH3F1, ALDH3H1, ALDH3I1, ALDH7B4; Bacillus subtilis subsp. subtilis str. 168 ywdH, aldX, dhaS, aldY]; L-glutamate gamma-semialdehyde dehydrogenase (EC 1.2.1.88) [Homo sapiens ALDH4A1; Mus musculus Aldh4a1; Saccharomyces cerevisiae S288C PUT2; Escherichia coli K-12 putA; Arabidopsis thaliana ALDH12A1; Bacillus subtilis subsp. subtilis str. 168 putC, rocA]
   note: two-step reaction (see R03314+R00245)   NADPH (see R00708); natural substrates
   ids: KEGG R00707; SABIO-RK 1083,15086; BRENDA BS259182
14. L-glutamate 5-semialdehyde + NAD+ + H2O = L-glutamate + NADH + H+
   enzyme: succinate-semialdehyde dehydrogenase (NAD+) (EC 1.2.1.24) [Homo sapiens ALDH2, ALDH5A1; Mus musculus Aldh2, Aldh5a1; Escherichia coli K-12 puuC; Arabidopsis thaliana ALDH5F1]; glutamate-5-semialdehyde dehydrogenase (EC 1.2.1.41) [Homo sapiens ALDH18A1; Mus musculus Aldh18a1; Saccharomyces cerevisiae S288C PRO2; Escherichia coli K-12 proA; Arabidopsis thaliana P5CSA, P5CSB; Bacillus subtilis subsp. subtilis str. 168 proA]; aldehyde dehydrogenase [NAD(P)+] (EC 1.2.1.5) [Homo sapiens ALDH3A1, ALDH3B1; Mus musculus Aldh3a1, Aldh3b1; Saccharomyces cerevisiae S288C ALD4]; L-glutamate gamma-semialdehyde dehydrogenase (EC 1.2.1.88) [Homo sapiens ALDH4A1; Mus musculus Aldh4a1; Saccharomyces cerevisiae S288C PUT2; Escherichia coli K-12 putA; Arabidopsis thaliana ALDH12A1; Bacillus subtilis subsp. subtilis str. 168 putC, rocA]
   note: the second step of two-step reaction (see R00707, R03314+R00245)   following after R03314; natural substrates
   ids: KEGG R00245; MetaCyc RXN-14116; SABIO-RK 11705,756; BRENDA BR36889
15. L-glutamate 5-semialdehyde = (S)-1-pyrroline-5-carboxylate + H+ + H2O
   enzyme: no enzyme assigned; spontaneous reaction (EC 0.0.0.0)
   note: non enzymatic; natural substrates
   ids: KEGG R03314; MetaCyc SPONTPRO-RXN; BRENDA BR52883
16. ATP + L-glutamate = ADP + L-glutamate 5-phosphate
   enzyme: glutamate 5-kinase (EC 2.7.2.11) [Homo sapiens ALDH18A1; Mus musculus Aldh18a1; Saccharomyces cerevisiae S288C PRO1; Escherichia coli K-12 proB; Arabidopsis thaliana P5CSA, P5CSB; Bacillus subtilis subsp. subtilis str. 168 proB, proJ]
   note: natural substrates
   ids: KEGG R00239; MetaCyc GLUTKIN-RXN; SABIO-RK 752; BRENDA BR47821
Gene names in square brackets are Swiss-Prot proteins with that EC number.